microRNA: mmu-miR-181b-1-3p
Species: Mus musculus
Database: miRTarBase
Content: experimentally tested microRNA to target interactions; genes are those of the organism named

Repressed targets with strong evidence (1):
- Alox15 (arachidonate 15-lipoxygenase): Luciferase reporter assay, qRT-PCR, Western blot; PMID 27642276
